MNXR200526: reaction in the MetaNetX namespace

Reaction: 4 PMF (MNXM01) [side 1] + a ubiquinone (MNXM731778) [side 2] + 2 e(-) (MNXM861) [side 2] = 4 PMF (MNXM01) [side 2] + a ubiquinol (MNXM732273) [side 2]
Not balanced or not checked. Transport between compartments.

The same reaction in each source database:
- MetaCyc RXN-24075: a ubiquinone [inside] + 2 E- [inside] + 4 H+ [outside] => a ubiquinol [inside] + 2 H+ [inside]
- MetaCyc RXN-24084: a ubiquinone [inside] + 2 E- [inside] + 4 H+ [outside] => a ubiquinol [inside] + 2 H+ [inside]
